Regulon: bscR regulon
Organism: Bacillus subtilis subsp. subtilis str. 168
Source: Abasy Atlas
Regulator gene: BSU27170, transcriptional regulator for cypB

Repressed targets (2):
- cypE (BSU27160), cytochrome P450 CYP102A3: weak evidence
- bscR (BSU27170), TetR family transcriptional regulator: weak evidence
